piperophos
Rattus norvegicus, Comparative Toxicogenomics Database, MeSH C077545

Piperophos results in decreased expression of mRNA:
- Ar, Cyp11a1 (PMID 20211256)

Piperophos results in decreased expression of protein:
- Star (PMID 20211256)
